Developmental and secondary metabolism regulator veA (gene VEA, UniProt E9RCK4, HMDBP12161); also called Velvet complex subunit A

Organism: Aspergillus fumigatus Af293
Specific function: Component of the velvet transcription factor complex that controls sexual/asexual developmental ratio in response to light, promoting sexual development in the darkness while stimulating asexual sporulation under illumination (By similarity). The velvet complex hat acts as a global regulator for secondary metabolite gene expression (By similarity). Controls the expression of hundreds of genes, including those comprising more than a dozen known secondary metabolite gene clusters (PubMed:24116213). Controls the expression of the gliotoxin gene cluster (PubMed:23087369). Controls the expression of the fumagillin, fumitremorgin G, fumigaclavine C and glionitrin gene clusters (PubMed:24116213). The regulation of the fumagillin gene cluster and fumagillin production is performed through direct control of the expression of fumR (PubMed:24116213). Negatively regulates conidiation (PubMed:22970834, PubMed:23087369). Required for normal protease activity (PubMed:23087369).
Domains: Velvet (PF11754)

Associated metabolites:
fumagillin; Fumigaclavine C; Gliotoxin

Gene Ontology:
Biological process: spore germination; positive regulation of gliotoxin biosynthetic process; positive regulation of asexual sporulation resulting in formation of a cellular spore; negative regulation of sexual sporulation resulting in formation of a cellular spore; negative regulation of conidiophore development; conidiophore development; asexual sporulation resulting in formation of a cellular spore
Cellular component: cytoplasm; nucleus

References:
PMID 16372009, PMID 24116213, PMID 14998527, PMID 16002655, PMID 23087369, PMID 22970834